Pathway figure: Phytochemistry and Biological Properties of Glabridin
Paper: Phytochemistry and Biological Properties of Glabridin. Charlotte Simmler, et al. Fitoterapia. ;0:160-184. PMC3795865, F2

Caption: (A) Isoflavans such as vestitol have been demonstrated to be formed through the enzymatic reduction (pterocarpan reductase, PTR) of their pterocarpan precursors such as medicarpin. The dihydrofuran ring cleavage explains the origin of the hydroxyl attached to C-2′ (in red), and present in most isoflavans []. (A and B) Isoflavans and pterocarpans are generally among the end products of the flavonoids biosynthetic pathway, and are formed through at least four enzymatic steps, symbolized by the arrows starting from the corresponding isoflavone. (C) A pterocarpan prenyltransferase (GmG4DT), identified in Soybean was demonstrated to be responsible for the prenylation on C-8 (in purple) of pterocarpans []. Considering the known enzymatic activity of PTR, shinpterocarpin, also found in the roots of G. glabra [], can be considered as the putative biosynthetic precursor of Glab.
